DPP3 (dipeptidyl-peptidase 3)
Signalling relations curated in SPIKE. Organism: Homo sapiens.

Interacts with: HSPA8 (IP) [PMID 16169070]; ATP5F1C (IP) [PMID 16169070]